microRNA: hsa-miR-422a
Species: Homo sapiens
Database: DIANA-TarBase

Experimentally supported targets (133):
RAPGEF5 DST PRR14L CBLL1 TMX3 PTPN1 PPP2R5E NAV1 JADE3 PLEKHA3 ATP2B4 GFOD1 CCNI2 PEBP1 ROBO1 RBMS1 GFM1 UBN2 CNIH1 ZNF329 PPP2R1A PRXL2C OAZ1 IL6ST TVP23B
DIPK2A ING3 H2AC8 SECISBP2L CRKL PURB DYNC1H1 SCAMP2 PLIN3 PRRC2A OGT C2orf72 TECR YAP1 PPP1R15B COX8A DNAJC1 IFNAR1 BCL2L11 HECA CCDC88C CYB5R3 FYN CYFIP1 HBP1
SQSTM1 WARS1 TP53BP1 ADNP2 RPL37A TSLIG2 PIKFYVE SSH2 ANKRD52 FBXW7 DNM2 NCOA3 CAND1 GALNT10 MAPK1 GFPT1 RUBCN NR3C1 BCL2 RBM26 ARHGEF12 RO60 ACBD3 RUFY1 HMGA1
SERPINE1 RPN2 KIZ DCBLD2 ZFYVE9 TLN1 ABI3BP IFRD1 RAB1A AFG2A GLS GAPVD1 PPRC1 S100A16 APMAP RIT1 ATRNL1 CDK6 RIF1 SH3PXD2A SLC20A1 EEF2 ZC3H11A STARD4 RAD21
TSG101 KLF5 TNFRSF21 COL3A1 MRPL3 AHCY IPO9 CAPN2 DEPDC5 HIVEP1 AHNAK FCSK ATP6V1E1 SDAD1 PTEN SLC71A1 ZFP36L2 H1-0 CEMIP RAB3B MSI2 SSR1 G3BP2 CNOT1 DHFR2
OTULIN PPHLN1 TIMP2 LPP APLP2 PCF11 FOXQ1 SMARCA2
